Pathway: (R)-pantothenate biosynthesis
Organism: Trichormus variabilis (strain ATCC 29413 / PCC 7937) (Anabaena variabilis)

Class: Cofactor biosynthesis

Sub-pathway: (R)-pantoate from 3-methyl-2-oxobutanoate
Step 1 of 2: 3-methyl-2-oxobutanoate hydroxymethyltransferase, gene panB (Ava_3909), UniProt Q3M672, EC 2.1.2.11
  (6R)-5,10-methylene-5,6,7,8-tetrahydrofolate + 3-methyl-2-oxobutanoate + H2O = 2-dehydropantoate + (6S)-5,6,7,8-tetrahydrofolate [RHEA:11824]
  Cofactors: Mg(2+)
  Location: Cytoplasm
  Evidence for the pathway: by sequence model

Sub-pathway: beta-alanine from L-aspartate
Step 1 of 1: Aspartate 1-decarboxylase, gene panD (Ava_3547), UniProt Q3M782, EC 4.1.1.11
  L-aspartate + H(+) = beta-alanine + CO2 [RHEA:19497]
  Cofactors: pyruvate
  Location: Cytoplasm
  Evidence for the pathway: by sequence model

Sub-pathway: (R)-pantothenate from (R)-pantoate and beta-alanine
Step 1 of 1: Bifunctional pantoate ligase/cytidylate kinase, gene panC/cmk (Ava_0964), UniProt Q3MEJ8, EC 6.3.2.1, 2.7.4.25
  (R)-pantoate + beta-alanine + ATP = (R)-pantothenate + AMP + diphosphate + H(+) [RHEA:10912]
  CMP + ATP = CDP + ADP [RHEA:11600]
  dCMP + ATP = dCDP + ADP [RHEA:25094]
  Location: Cytoplasm
  Function: Catalyzes the condensation of pantoate with beta-alanine in an ATP-dependent reaction via a pantoyl-adenylate intermediate.
  Function: Catalyzes the transfer of a phosphate group from ATP to either CMP or dCMP to form CDP or dCDP and ADP, respectively.
  Evidence for the pathway: by sequence model
